glutamate degradation X

Organism: Homo sapiens
Source: HumanCyc (Pathway Commons 12) PWY-5766

In this pathway glt is deaminated by an NAD(P)-dependent dehydrogenase, forming ammonia and 2-oxoglutarate, which is then fed to the tca. The deamination of glt is a key reaction not only in the degradation of glt, but also in the degradation of several other amino acids. arg, gln, his, and pro are all converted to glt during their catabolism |CITS[3289795]|. The enzymes catalyzing the deamination of glt are the ubiquitous glutamate dehydrogenases (GDHs). GDHs catalyze a reversible reaction, and are involved in both the anabolic function of glutamate biosynthesis and the catabolic function of glutamate utilization. The mammalian GDHs, which are located in the mitochonrial matrix, are capable of using both NAD+ and NADP+ as cofactors (EC 1.4.1.3). Although the NADP+-specific enzymes are capable of catalyzing a reversible reaction, they are believed to take part only in the anabolic reactions of glutamate biosynthesis (see glutsyniii-pwy).
PMID: 14949

Steps:

Reaction 1: L-glutamate + NAD(P)+ + H2O ↔ ammonia + 2-oxoglutarate + NAD(P)H + 2 H+
Inputs: glt + H2O + NAD(P)+
Outputs: ammonia + 2-oxoglutarate + NAD(P)H + 2 H+
Reversible.
Takes place in: cytosol
Catalysed by: GDH {form 2}; inhibited by GTP | GDH (GLUD2) [mitochondrion] | GDH (GLUD1) [mitochondrion] | GDH {form 1} (EC 1.4.1.3)
Where:
  GDH {form 2} = complex of 6 GDH (GLUD1)
  GDH {form 1} = complex of 6 GDH (GLUD2)
PMID: 11903050, 753382, 8207021

Participating genes (2): GLUD1, GLUD2